UBE2G2 (ubiquitin-conjugating enzyme E2G 2)
Signalling relations curated in SPIKE. Organism: Homo sapiens.

- Interacts with: MALT1 (Y2H) [PMID 17145710, 17353931]; AMFR (Y2H) [PMID 17145710, 17353931]; UBE3A (IP) [PMID 16713569]; ALG11 (Y2H) [PMID 17145710]; CORO1A (Y2H) [PMID 17145710, 17353931]; AUP1 (IP) [PMID 17353931]; USP15 (Y2H) [PMID 17145710, 17353931]